A human signalling or metabolic network element (an asterisk marks a variant)

Definition
(MYC*+MAX) => CKS1B -> (SCF+SKP2) -| CDKN1B -| (CCNE+CDK2) -> RB1 // E2F

Steps
(1) (MYC*+MAX) induces expression of CKS1B.
(2) CKS1B activates (SCF+SKP2) (SKP1+CUL1+RBX1+SKP2).
(3) (SCF+SKP2) inhibits CDKN1B.
(4) CDKN1B inhibits (CCNE+CDK2) ((CCNE1, CCNE2)+CDK2).
(5) (CCNE+CDK2) acts upstream of RB1.
(6) RB1 has lost its interaction with E2F (E2F1, E2F2, E2F3).

Variants
4609v1 (MYC*)  MYC amplification

Genes
MYC; MYC proto-oncogene, bHLH transcription factor (GeneID 4609)
MAX; MYC associated factor X (GeneID 4149)
CKS1B; CDC28 protein kinase regulatory subunit 1B (GeneID 1163)
SKP1; S-phase kinase associated protein 1 (GeneID 6500)
CUL1; cullin 1 (GeneID 8454)
RBX1; ring-box 1 (GeneID 9978)
SKP2; S-phase kinase associated protein 2 (GeneID 6502)
CDKN1B; cyclin dependent kinase inhibitor 1B (GeneID 1027)
CCNE1; cyclin E1 (GeneID 898)
CCNE2; cyclin E2 (GeneID 9134)
CDK2; cyclin dependent kinase 2 (GeneID 1017)
RB1; RB transcriptional corepressor 1 (GeneID 5925)
E2F1; E2F transcription factor 1 (GeneID 1869)
E2F2; E2F transcription factor 2 (GeneID 1870)
E2F3; E2F transcription factor 3 (GeneID 1871)

Name of this network: Amplified MYC to p27-cell cycle G1/S
KEGG network element N00092, Homo sapiens
Type: Variant

Network maps
Small cell lung cancer (nt06267)
Cell cycle (cancer) (nt06230)

Pathways
Small cell lung cancer (hsa05222)

Diseases
Small cell lung cancer (H00013)

References
Osada H and Takahashi T. Genetic alterations of multiple tumor suppressors and oncogenes in the carcinogenesis and progression of lung cancer. Oncogene 21:7421-34 (2002) doi:10.1038/sj.onc.1205802
Spruck C et al. A CDK-independent function of mammalian Cks1: targeting of SCF(Skp2) to the CDK inhibitor p27Kip1. Mol Cell 7:639-50 (2001) doi:10.1016/S1097-2765(01)00210-6
